4-acetylbenzenesulfonate (cpd32350) in ModelSEED biochemistry

formula C8H7O4S, charge -1, mass 199.201; SMILES CC(=O)c1ccc(S(=O)(=O)[O-])cc1; InChIKey ACPXHHDRVABPNY-UHFFFAOYSA-M

Synonyms: 4-sulfoacetophenone

MetaCyc CPD-16866

Consumed in:
- NADPH + O2 + H+ + 4-acetylbenzenesulfonate => H2O + NADP + 4-acetyloxybenzenesulfonic acid (rxn40819)
- 4-acetylbenzenesulfonate => 3-(4-sulfophenyl)butanoate (rxn46680)